Complex: N-acetylglucosamine-1-phosphotransferase
Species: Bos taurus
Database: CORUM
Functions: protein targeting; lysosome; carbohydrate phosphorylation; secretion of lysosomal enzymes; N-glycan processing to lysosome
Cell line: lactating bovine mammary glands
Purification: molecular sieving; ion exchange chromatography; coimmunoprecipitation
Reference: PMID 8940155

Subunits (2):
- GNPTAB (N-acetylglucosamine-1-phosphate transferase subunits alpha and beta): N-acetylglucosamine-1-phosphate transferase alpha and beta subunits
- GNPTG (N-acetylglucosamine-1-phosphate transferase subunit gamma): N-acetylglucosamine-1-phosphotransferase subunit gamma
